Reaction: UDP (MNXM1102128) + Cellulose (MNXM94643) = UDP-alpha-D-glucose (MNXM1364019)
Not balanced or not checked.
Compounds:
- UDP (MNXM1102128; chebi:58223), C9H11N2O12P2, charge -3, SMILES O=C1C=CN([C@@H]2O[C@H](COP(=O)([O-])OP(=O)([O-])[O-])[C@@H](O)[C@H]2O)C(=O)N1
- Cellulose (MNXM94643; seedM:cpd11746)
- UDP-alpha-D-glucose (MNXM1364019; chebi:58885), C15H22N2O17P2, charge -2, SMILES O=C1C=CN([C@@H]2O[C@H](COP(=O)([O-])OP(=O)([O-])O[C@H]3O[C@H](CO)[C@@H](O)[C@H](O)[C@H]3O)[C@@H](O)[C@H]2O)C(=O)N1

The same reaction in each source database:
- ModelSEED: UDP-glucose = UDP + Cellulose

Names: UDP-glucose:1,4-beta-D-glucan 4-beta-D-glucosyltransferase; Cellulose synthase; Cellulose synthase (UDP-forming); R06023; rxn215_r; rxn215_g; cellulose synthase (UDP-forming)
EC numbers: 2.4.1.12 (cellulose synthase (UDP-forming))
Source identifiers: ModelSEED rxn15557, ModelSEED rxn31835, ModelSEED rxn31840
MetaNetX MNXR173444
